monorden
Homo sapiens, Comparative Toxicogenomics Database, MeSH C035359

Monorden results in decreased expression of protein:
- AHR (PMID 20057149)
- ESR1 (PMID 11448926)
- RNGTT (PMID 30166341)

Monorden results in increased expression of protein:
- ELN (PMID 21880723)
- HSPA1A (PMID 11448926)

Monorden analog results in decreased expression of protein:
- ESR1 (PMID 11448926)

Monorden analog results in increased expression of protein:
- HSPA1A (PMID 11448926)

Monorden results in decreased activity of protein:
- KCNH2 (PMID 12775586)

Monorden results in decreased expression of protein modified form:
- KCNH2 (PMID 12775586)

Monorden analog results in decreased expression of protein alternative form:
- PGR (PMID 11448926)

Monorden affects the phosphorylation of protein:
- RB1 (PMID 21880723)

Interactions in context:
- benzyloxycarbonylleucyl-leucyl-leucine aldehyde inhibits the reaction [monorden results in decreased expression of AHR protein] (PMID 20057149)
- monorden inhibits the reaction [Demecolcine results in increased activity of CASP3 protein] (PMID 12530016)
